Disruption of the regulatory function of dopamine signaling components. leads to Increase, transcription of the dopamine receptor (drd) gene.
Key event relationship 3669, AOP-Wiki
Upstream event: Disruption of the regulatory function of dopamine signaling components.
Downstream event: Increase, transcription of the dopamine receptor (drd) gene.

Part of:
- Behavioral abnormalities due to increased expression of dopamine transporter and receptor-related genes (AOP 611)